A human disease entry

Genes
* (FCHL1) USF1 (upstream transcription factor 1)
* (FCHL3) LPL (lipoprotein lipase)

This disease is Familial combined hyperlipidemia.
KEGG disease H00153
Category: Inherited metabolic disorder

Familial combined hyperlipidemia (FCHL) is linked and associated with the gene encoding upstream transcription factor 1 (USF1) and characterized by elevated levels of serum total cholesterol, triglycerides, or both.

Parent group
* Hyperlipidemia

Classification
* Human diseases in ICD-11 classification > 05 Endocrine, nutritional or metabolic diseases > Metabolic disorders > Disorders of lipoprotein metabolism or certain specified lipidaemias > 5C80  Hyperlipoproteinaemia

Cross-references
* ICD-11: 5C80.2
* MeSH: D006950
* OMIM: 602491 144250

References
* Naukkarinen J et al. Genetics of familial combined hyperlipidemia. Curr Opin Lipidol 17:285-90 (2006) doi:10.1097/01.mol.0000226121.27931.3f
* Lee JC et al. Familial combined hyperlipidemia: upstream transcription factor 1 and beyond. Curr Opin Lipidol 17:101-9 (2006) PMID:16531745 [FCHL1]
* Pajukanta P et al. Familial combined hyperlipidemia is associated with upstream transcription factor 1 (USF1). Nat Genet 36:371-6 (2004) PMID:14991056 [FCHL1]
* Yang WS et al. A mutation in the promoter of the lipoprotein lipase (LPL) gene in a patient with familial combined hyperlipidemia and low LPL activity. Proc Natl Acad Sci U S A 92:4462-6 (1995) PMID:7753827 [FCHL3]
